SAP30
Organism: Homo sapiens
Identifier: O75446
Protein name: Histone deacetylase complex subunit SAP30

Regulation collected from pathway and interaction resources:
1. MYC (Myc proto-oncogene protein) activates SAP30 [SPIKE; PMID 17093053]
2. AR (Androgen receptor) regulates transcription of SAP30 [HTRIdb; PMID 20610535]
3. FOXP3 (Forkhead box protein P3) regulates transcription of SAP30 [HTRIdb; PMID 20554955]
4. YY1 (Transcriptional repressor protein YY1) induces transcription of SAP30 [TRRUST, DoRothEA confidence D; PMID 12788099]
5. Binding partners, no direction known: BRMS1 [HINT, HPRD; PMID 15451426, 26496610, 33961781]; BRMS1L [HINT, HPRD; PMID 26496610, 33961781, 15451426]; CIR1 [CancerCellMap, Cui2007, HINT, HPRD, NetPath, SPIKE, Wang; PMID 9874765, 11000236]; DLG1 [Cui2007, Wang]; H2BC21 [HINT, HPRD; PMID 19015240, 9651585]; HDAC1 [HINT, HPRD, SPIKE, Wang; PMID 15451426, 21258344, 23752268, 26496610, 33961781, 35271311, 9651585, 16713569]; HDAC2 [HINT, HPRD, SPIKE, Wang; PMID 21258344, 26496610, 33961781, 35271311, 15451426, 16713569]; HTT [HINT, HPRD, SPIKE; PMID 10441327, 16713569]; ING1 [HINT, HPRD, SPIKE; PMID 11784859, 33961781, 15451426, 16713569]; NCOR1 [HPRD, SPIKE, Wang; PMID 9702189, 16713569]; RBBP4 [HINT, HPRD, SPIKE, Wang; PMID 33961781, 35271311, 9651585, 15451426, 16713569]; RBBP7 [HINT, HPRD, Wang; PMID 26496610, 33961781, 9651585, 15451426]; SAP18 [Cui2007, Wang]; SIN3A [HINT, HPRD, Lit-BM-17, Wang; PMID 15451426, 16820529, 21258344, 21676866, 26496610, 33961781, 9651585, 10444591, 11118440, 11283269, 11390640, 11784859, 12453419, 12724404, 9702189, 9790534]; SIN3B [HINT, Wang; PMID 26496610, 33961781]; YY1 [HPRD, Lit-BM-17; PMID 12788099]

Intercellular roles and location: intracellular
NetPath pathways: Notch